EC 2.7.4.B4: geranylgeranyl phosphate kinase (BRENDA)
Reaction: ATP + geranylgeranyl phosphate = ADP + geranylgeranyl diphosphate
Class: Transferases > Transferring phosphorus-containing groups > Phosphotransferases with a phosphate group as acceptor
Synonyms: GGP kinase
BRENDA pathways: isoprenoid biosynthesis